Caption: Simplified biosynthetic pathway for steroidal glycoalkaloids (GAs) (from Ginzberg et al., ) (a) The biosynthetic pathway is presented from acetyl‐CoA to steroidal GAs with additional pathways included that use the same substrate. Dashed arrows indicate multiple enzymatic steps. Terpenes refer to low‐molecular weight isoprenoids. (b) Structural formulas for several intermediates of steroidal GA biosynthesis. HMGR: 3‐hydroxy‐3‐methylglutaryl coenzyme A reductase. SS: squalene synthase. VSP: vetispiradiene cyclase. SMT: sterol C24‐methyltransferase. SGT: solanidine glycosyltransferase.
Paper: Risk assessment of glycoalkaloids in feed and food, in particular in potatoes and potato‐derived products. , et al. EFSA J. 2020 Aug;18(8):e06222. PMC7417869, F3
Pathway figure: Risk assessment of glycoalkaloids in feed and food, in particular in potatoes and potato‐derived products
